Ornithine Decarboxylase Inhibitors
Rattus norvegicus, Comparative Toxicogenomics Database, MeSH D065108

Ornithine Decarboxylase Inhibitors affects the localization of protein:
- Elavl1 (PMID 20805360)

Ornithine Decarboxylase Inhibitors results in increased expression of protein:
- Jund (PMID 20805360)

Ornithine Decarboxylase Inhibitors results in increased stability of mRNA:
- Jund (PMID 20805360)

Ornithine Decarboxylase Inhibitors results in decreased activity of protein:
- Odc1 (PMID 20805360)

Interactions in context:
- ELAVL1 protein promotes the reaction [Ornithine Decarboxylase Inhibitors inhibits the reaction [HNRNPD protein binds to JUND 3' UTR]] (PMID 20805360)
- ELAVL1 protein promotes the reaction [Ornithine Decarboxylase Inhibitors promotes the reaction [ELAVL1 protein binds to JUND 3' UTR]] (PMID 20805360)
- ELAVL1 protein promotes the reaction [Ornithine Decarboxylase Inhibitors results in increased expression of JUND protein] (PMID 20805360)
- ELAVL1 protein promotes the reaction [Ornithine Decarboxylase Inhibitors results in increased stability of JUND mRNA] (PMID 20805360)
- Ornithine Decarboxylase Inhibitors promotes the reaction [ELAVL1 protein binds to JUND 3' UTR] (PMID 20805360)
- [[Ornithine Decarboxylase Inhibitors results in decreased activity of ODC1 protein] which results in decreased chemical synthesis of Polyamines] promotes the reaction [ELAVL1 protein binds to JUND 3' UTR] (PMID 20805360)
- [[Ornithine Decarboxylase Inhibitors results in decreased activity of ODC1 protein] which results in decreased chemical synthesis of Polyamines] which affects the localization of ELAVL1 protein (PMID 20805360)
- Putrescine inhibits the reaction [Ornithine Decarboxylase Inhibitors affects the localization of ELAVL1 protein] (PMID 20805360)
- Putrescine inhibits the reaction [Ornithine Decarboxylase Inhibitors promotes the reaction [ELAVL1 protein binds to JUND 3' UTR]] (PMID 20805360)
- Ornithine Decarboxylase Inhibitors inhibits the reaction [HNRNPD protein binds to JUND 3' UTR] (PMID 20805360)
- [[Ornithine Decarboxylase Inhibitors results in decreased activity of ODC1 protein] which results in decreased chemical synthesis of Polyamines] inhibits the reaction [HNRNPD protein binds to JUND 3' UTR] (PMID 20805360)
- Putrescine inhibits the reaction [Ornithine Decarboxylase Inhibitors inhibits the reaction [HNRNPD protein binds to JUND 3' UTR]] (PMID 20805360)
- [[Ornithine Decarboxylase Inhibitors results in decreased activity of ODC1 protein] which results in decreased chemical synthesis of Polyamines] which results in increased expression of JUND protein (PMID 20805360)
- [[Ornithine Decarboxylase Inhibitors results in decreased activity of ODC1 protein] which results in decreased chemical synthesis of Polyamines] which results in increased stability of JUND mRNA (PMID 20805360)
- [Ornithine Decarboxylase Inhibitors results in decreased activity of ODC1 protein] which results in decreased chemical synthesis of Polyamines (PMID 20805360)
- [[Ornithine Decarboxylase Inhibitors results in decreased activity of ODC1 protein] which results in decreased chemical synthesis of Polyamines] which results in decreased abundance of Putrescine (PMID 20805360)
- [[Ornithine Decarboxylase Inhibitors results in decreased activity of ODC1 protein] which results in decreased chemical synthesis of Polyamines] which results in decreased abundance of Spermidine (PMID 20805360)
- [[Ornithine Decarboxylase Inhibitors results in decreased activity of ODC1 protein] which results in decreased chemical synthesis of Polyamines] which results in decreased abundance of Spermine (PMID 20805360)
